Possible Homo sapiens genes, matched automatically to the figure's text: IGF1, KRAS, IRS1, IRS2, RHO, RICTOR, MST1, LATS1, LATS2, EGFR, AREG, BIRC5, CXCL5

Caption: Yes-associated protein and WW-domain-containing transcriptional co-activator with PDZ-binding motif is a point of convergence in signaling pathways. A network that involves activated Ras, G protein-coupled receptors (GPCRs) and tyrosine kinase receptors positively regulates Yes-associated protein and WW-domain-containing transcriptional co-activator with PDZ-binding motif (YAP/TAZ) activity via Rho/PKD/organization of the actin cytoskeleton and PI3K/AKT/mTORC1. The interaction of mTORC1 and YAP is explained in the text. In addition, the localization and activity of YAP/TAZ is negatively impacted by the Hippo pathway which mediates phosphorylation of YAP and thereby its cytoplasmic sequestration. Metformin and statins inhibit YAP/TAZ activity at different sites in the network. Stimulatory effects are shown by black arrows whereas inhibitory effects are indicated by red arrows. YAP/TAZ: Yes-associated protein and WW-domain-containing transcriptional co-activator with PDZ-binding motif; GPCR: G protein-coupled receptor.
Paper: Central role of Yes-associated protein and WW-domain-containing transcriptional co-activator with PDZ-binding motif in pancreatic cancer development. Enrique Rozengurt, et al. World J Gastroenterol. 2019 Apr 21;25(15):1797-1816. PMC6478619, Figure 1
Pathway figure: Yes-associated protein and WW-domain-containing transcriptional co-activator with PDZ-binding motif is a point of convergence in signaling pathways
